EC 2.1.1.102: demethylmacrocin O-methyltransferase (BRENDA)
KEGG pathways: Biosynthesis of 12-, 14- and 16-membered macrolides; Biosynthesis of secondary metabolites
MetaCyc pathways: tylosin biosynthesis

Kreuzman, A.J.; Turner, J.R.; Yeh, W.K. Two distinctive O-methyltransferases catalyzing penultimate and terminal reactions of macrolide antibiotic (tylosin) biosynthesis. Substrate specificity, enzyme inhibition, and kinetic mechanism (1988), J. Biol. Chem., 263, 15626-15633.
Organisms: Streptomyces fradiae
Natural substrates and products: S-adenosyl-L-methionine + demethylmacrocin -> S-adenosyl-L-homocysteine + macrocin (enzyme catalyzes 2'''-O-methylation of bound 6-deoxy-D-allose); S-adenosyl-L-methionine + demethylmacrocin -> S-adenosyl-L-homocysteine + macrocin (penultimate step in tylosin biosynthesis)
Substrates and products: S-adenosyl-L-methionine + demethyllactenocin -> S-adenosyl-L-homocysteine + lactenocin; S-adenosyl-L-methionine + demethylmacrocin -> S-adenosyl-L-homocysteine + macrocin
Metals and ions: Mg2+ (required for maximal activity)
Inhibitors (-): 20-Dihydro-23-deoxymycaminosyltylonolide; 20-dihydrolactenocin (inhibition of macrocin formation); 20-Dihydromacrocin; 23-demycinosyloxytylosin; 23-Deoxy-O-mycaminosyltylonolide; A9145C; demycinosyltylosin; Fe2+; lactenocin (inhibition of macrocin formation); macrocin (inhibition of lactenocin formation); mycaminosyltylactone; mycaminosyltylonolide; O-Mycaminosyltylonolide; S-adenosyl-L-homocysteine (not D-enantiomer); sinefungin (competitive inhibition, poor inhibitor)
Ki: 0.022 mM for lactenocin (fixed substrate demethylmacrocin); 0.024 mM for lactenocin (fixed substrate S-adenosylmethionine); 0.037 mM for macrocin (fixed substrate S-adenosylmethionine); 0.057 mM for A9145C (fixed substrate demethylmacrocin); 0.065 mM for mycaminosyltylonolide; 0.067 mM for macrocin (fixed substrate demethyllactenocin); 0.073 mM for 23-Deoxy-O-mycaminosyltylonolide; 0.077 mM for sinefungin; 0.108 mM for A9145C (fixed substrate S-adenosylmethionine); 0.11 mM for S-adenosyl-L-homocysteine (fixed substrate demethylmacrocin); 0.186 mM for 23-demycinosyloxytylosin; 0.226 mM for S-adenosyl-L-homocysteine (fixed substrate S-adenosylmethionine)
KM: 0.006 mM for Demethylmacrocin; 0.01 mM for demethyllactenocin; 0.111 mM for S-adenosylmethionine
Specific activity: 0.25 µmol/min/mg
Subunits: trimer (3 * 42000, SDS-PAGE)
Molecular weight: 42000 Da (3 * 42000, SDS-PAGE); 122000-126000 Da (gel filtration)
pH optimum: 7.8-8.5
Temperature optimum: 42 °C
Storage: 4°C, quite stable in presence of S-adenosylmethionine and 10% ethanol, pH 7.0-8.0, stable for a minimum of 2 months
Application: pharmacology (tylosin fermentation, antibiotic biosynthesis)